Torsades de Pointes
Key event 1963, AOP-Wiki

Level of organisation: Organ
Upstream events: Prolongation of QT interval
Downstream events: Sudden cardiac death; Increased uncoordinated cardiac contraction

Part of:
- hERG channel blockade leading to sudden cardiac death (AOP 433, as key event)
- Inhibiton of L-Type Calcium Channels leading to heart failure via QT interval prolongation and Torsades de Pointes (TdP) (AOP 552, as key event)